ZNF17 (zinc finger protein 17)
Signalling relations curated in SPIKE. Organism: Homo sapiens.

Interacts with: NDEL1 (Y2H) [PMID 17043677, 17145710]